PIKfyve as a drug target
PIKfyve: a lipid kinase target for COVID-19, cancer and neurodegenerative disorders. Pei-Tzu Huang, et al. Nat Rev Drug Discov. ;20(10):730-730. PMC9166417, F1

a | The phosphoinositide signalling pathway. Blue squares represent phosphoinositides. Blue arrows indicate the respective kinases, and grey arrows indicate the phosphatases. b | Structures of the PIKfyve inhibitors apilimod and YM201636.

Text mining of the figure suggests these Homo sapiens genes: PIKFYVE, FIG4, PI3, PIP4P1, PTEN
